MNXR199208: reaction in the MetaNetX namespace

Reaction: QS-7(1-) (MNXM1413220) = 3-O-{beta-D-Xyl-(1->3)-[beta-D-Gal-(1->2)]-beta-D-GlcA}-quillaic acid beta-D-Api-(1->3)-beta-D-Xyl-(1->4)-alpha-L-Rha-(1->2)-beta-D-Fuc ester (MNXM1413221)
Not balanced or not checked.
Compounds:
- QS-7(1-) (MNXM1413220; chebi:234175), C83H129O46, charge -1, SMILES CC(=O)O[C@@H]1[C@H](O[C@@H]2O[C@@H](C)[C@H](O)[C@@H](O)[C@H]2O)[C@@H](O[C@@H]2O[C@@H](C)[C@H](O[C@@H]3OC[C@@H](O)[C@H](O[C@@H]4OC[C@](O)(CO)[C@H]4O)[C@H]3O)[C@@H](O[C@@H]3O[C@H](CO)[C@@H](O)[C@H](O)[C@H]3O)[C@H]2O)[C@H](OC(=O)[C@]23CCC(C)(C)C[C@H]2C2=CC[C@@H]4[C@@]5(C)CC[C@H](O[C@@H]6O[C@H](C(=O)[O-])[C@@H](O)[C@H](O[C@@H]7OC[C@@H](O)[C@H](O)[C@H]7O)[C@H]6O[C@@H]6O[C@H](CO)[C@H](O)[C@H](O)[C@H]6O)[C@@](C)(C=O)[C@@H]5CC[C@@]4(C)[C@]2(C)C[C@H]3O)O[C@@H]1C
- 3-O-{beta-D-Xyl-(1->3)-[beta-D-Gal-(1->2)]-beta-D-GlcA}-quillaic acid beta-D-Api-(1->3)-beta-D-Xyl-(1->4)-alpha-L-Rha-(1->2)-beta-D-Fuc ester (MNXM1413221; chebi:234176), C69H107O36, charge -1, SMILES C[C@@H]1O[C@@H](O[C@H]2[C@H](OC(=O)[C@]34CCC(C)(C)C[C@H]3C3=CC[C@@H]5[C@@]6(C)CC[C@H](O[C@@H]7O[C@H](C(=O)[O-])[C@@H](O)[C@H](O[C@@H]8OC[C@@H](O)[C@H](O)[C@H]8O)[C@H]7O[C@@H]7O[C@H](CO)[C@H](O)[C@H](O)[C@H]7O)[C@@](C)(C=O)[C@@H]6CC[C@@]5(C)[C@]3(C)C[C@H]4O)O[C@H](C)[C@H](O)[C@@H]2O)[C@H](O)[C@H](O)[C@H]1O[C@@H]1OC[C@@H](O)[C@H](O[C@@H]2OC[C@](O)(CO)[C@H]2O)[C@H]1O

The same reaction in each source database:
- KEGG R13165: Quillaic acid 3-O-beta-D-xylosyl-1,3-(beta-D-galactosyl-1,2)-beta-D-glucuronide-28-O-beta-D-apiosyl-1,3-beta-D-xylosyl-1,4-alpha-L-rhamnosyl-1,2-beta-D-fucoside <=> Quillaic acid 3-O-beta-D-xylosyl-1,3-(beta-D-galactosyl-1,2)-beta-D-glucuronide 28-O-beta-D-apiosyl-1,3-beta-D-xylosyl-1,4-(beta-D-glucosyl-1,3)-alpha-L-rhamnosyl-1,2-(alpha-L-rhamnosyl-1,3)-4-O-acetyl-beta-D-fucoside
